RPL29 (SGD:S000006437)
GO-CAM causal activity model. Organism: Saccharomyces cerevisiae S288C.

Annotated activities:
- RPL29 acts in cytoplasmic translation [PMID 18782943]
- RPL29 has structural constituent of ribosome [PMID 18782943]
Other statements:
- RPL29 (located in cytoplasm) [PMID 14562095]
- RPL29 (part of cytosolic large ribosomal subunit) [PMID 18782943]